# phosphoglucokinase
EC 2.7.1.10
Class: Transferases > Transferring phosphorus-containing groups > Phosphotransferases with an alcohol group as acceptor
Systematic name: ATP:alpha-D-glucose-1-phosphate 6-phosphotransferase
Also called: glucose-phosphate kinase; phosphoglucokinase (phosphorylating); ATP:D-glucose-1-phosphate 6-phosphotransferase

Reaction
- ATP + alpha-D-glucose 1-phosphate = ADP + alpha-D-glucose 1,6-bisphosphate

Reactions in KEGG
- ATP + D-Glucose 1-phosphate <=> ADP + alpha-D-Glucose 1,6-bisphosphate (R00949)

Substrates
- ATP; alpha-D-glucose 1-phosphate

Products
- ADP; alpha-D-glucose 1,6-bisphosphate

Pathways
- Starch and sucrose metabolism (map00500)
- Metabolic pathways (map01100)

History
- EC 2.7.1.10 created 1961

References
- PALADINI AC et al. The enzymatic synthesis of glucose-1,6-diphosphate. Arch Biochem 23:55-66 (1949) PMID:18135764
